Organism: Homo sapiens

Steps, following the curated links (steps without a link are placed after those that make their inputs):

Reaction 1: NOTCH1 coactivator complex binds the TBX6 gene
Reaction: NOTCH1 Coactivator Complex + TBX6 gene → NOTCH1 coactivator complex:TBX6 gene
Takes place in: nucleoplasm
NOTCH signaling activates TBX6 expression in paraxial mesoderm via RBPJ, which binds a site in the promoter of the TBX6 gene (inferred from mouse and Drosophila homologs). RBPJ is inferred to bind other members of the NOTCH1 coactivator complex in order to activate transcription of TBX6.
Where:
  NOTCH1 Coactivator Complex = complex of NICD1:RBPJ:SNW1, MAML, CREBBP, EP300, PCAF
  NICD1:RBPJ:SNW1 = complex of SNW1, RBPJ, NOTCH1(1754-2555)
  MAML = any of MAML1, MAML2, MAML3, MAMLD1
  PCAF = any of KAT2B, KAT2A
  NOTCH1 coactivator complex:TBX6 gene = complex of NOTCH1 Coactivator Complex, TBX6 gene
Follows, from another pathway: NICD1 in complex with RBPJ (CSL) recruits MAML
Followed by: step 2

Reaction 2: Expression of TBX6 in paraxial mesoderm
Reaction: TBX6 gene → TBX6
Takes place in: nucleoplasm
Activated by: NOTCH1 coactivator complex:TBX6 gene (active unit: RBPJ) | FGFR1 [plasma membrane] | TBXT | WNT3A [extracellular region] | MSGN1:TBX6 gene (active unit: MSGN1)
TBX6 is expressed in the primitive streak and then continues in the paraxial mesoderm (Xi et al. 2017 and inferred from the mouse homolog). NOTCH signaling acting through RBPJ directly activates expression of TBX6 in paraxial mesoderm (inferred from mouse homologs). WNT signaling and FGF signaling also directly or indirectly activate expression of TBX6 in paraxial mesoderm (inferred from mouse homologs). TBXT is not required for initial activation of TBX6 expression, but is required for maintenance of TBX6 expression (inferred from mouse homologs). Mesogenin1 (MSGN1), which is itself activated by TBX6, activates TBX6 in a reinforcing loop (inferred from mouse homologs).
Where:
  MSGN1:TBX6 gene = complex of MSGN1, TBX6 gene
References, PMID: 28178531
Follows, from another pathway: Expression of TBXT (T, Brachyury) in the primitive streak
Followed by: step 6, step 3
Leads on, in another pathway, to: LEF1:CTNNB1, NICD1 (NOTCH1) and TBX6 bind the HES7 gene in presomitic mesoderm; TBX6 binds the MESP2 gene; RIPPLY2 binds TBX6 and recruits the 26S proteasome

Reaction 3: TBX6 and LEF1:CTNNB1 bind the MSGN1 gene
Reaction: TBX6 + LEF1:CTNNB1 + MSGN1 gene → CTNNB1:LEF1:TBX6:MSGN1 gene
Takes place in: nucleoplasm
LEF1 and CTNNB1 activated by WNT signaling and TBX6 activated by NOTCH, WNT, and FGF signaling bind sites in the promoter of the MSGN1 gene that are conserved between mouse and human (inferred from mouse homologs).
Where:
  LEF1:CTNNB1 = complex of LEF1, CTNNB1
  CTNNB1:LEF1:TBX6:MSGN1 gene = complex of TBX6, LEF1:CTNNB1, MSGN1 gene
Follows, from another pathway: Beta-catenin displaces TLE:HDAC1 from TCF/LEF
Followed by: step 4

Reaction 4: Expression of MSGN1 in paraxial mesoderm
Reaction: MSGN1 gene → MSGN1
Takes place in: nucleoplasm
Activated by: CTNNB1:LEF1:TBX6:MSGN1 gene
TBX6 and LEF1:CTNNB1 (LEF1:beta-catenin) bound to the MSGN1 promoter act synergistically to promote transcription of MSGN1 (inferred from mouse homologs). MSGN1 is expressed in unsegmented paraxial mesoderm but expression ceases in nascent somites (Xi et al. 2017 and inferred from mouse homologs).
References, PMID: 28178531
Followed by: step 5
Leads on, in another pathway, to: MSGN1 binds the NOTCH1 gene; Expression of DLL3 in presomitic mesoderm; Expression of DLL1 in presomitic mesoderm; MSGN1 and LEF1:CTNNB1 bind the DLL1 gene in presomitic mesoderm; MSGN1 binds the DLL3 gene in presomitic mesoderm; RBPJ:NICD1 and MSGN1 bind the LFNG gene

Reaction 5: MSGN1 binds the TBX6 gene
Reaction: MSGN1 + TBX6 gene → MSGN1:TBX6 gene
Takes place in: nucleoplasm
The bHLH transcription factor Mesogenin1 (MSGN1) activates directly the TBX6 gene to promote paraxial mesoderm (inferred from mouse homologs).
Followed by: step 2

Reaction 6: TBX6 and LEF1:CTNNB1 bind the DLL1 gene
Reaction: TBX6 + LEF1:CTNNB1 + DLL1 gene → LEF1:CTNNB1:TBX6:DLL1 gene
Takes place in: nucleoplasm
LEF1 and CTNNB1 (beta-catenin) activated by WNT signaling bind the 5' region of the DLL1 gene (inferred from mouse homologs). TBX6 activated by NOTCH, WNT, and FGF signaling also binds a paraxial mesoderm enhancer in the DLL1 gene (inferred from mouse homologs).
Where:
  LEF1:CTNNB1:TBX6:DLL1 gene = complex of TBX6, LEF1:CTNNB1, DLL1 gene
Follows, from another pathway: Beta-catenin displaces TLE:HDAC1 from TCF/LEF
Followed by: step 7

Reaction 7: Expression of DLL1 in paraxial mesoderm
Reaction: DLL1 gene [nucleoplasm] → DLL1 [plasma membrane]
Activated by: LEF1:CTNNB1:TBX6:DLL1 gene [nucleoplasm] (active unit: TBX6) | TBXT [nucleoplasm]
Delta-like 1 (DLL1), an activating ligand of NOTCH, is expressed in paraxial (presomitic) mesoderm and then becomes confined to caudal halves of somites during somitogenesis (inferred from the mouse homolog). Expression of DLL1 is activated by WNT signaling in paraxial mesoderm via LEF1, which binds multiple sites in the DLL1 promoter and recruits beta-catenin (CTNNB1) (inferred from mouse homologs). TBX6 also directly activates DLL1 expression in paraxial mesoderm (inferred from mouse homologs). Expression of DLL1 on the cell surface of paraxial mesoderm cells is oscillatory (inferred from the mouse homolog). Presenilin 1 (PSEN1) is required for expression of DLL1 and NOTCH1 in the paraxial mesoderm (inferred from mouse homologs).
Follows, from another pathway: Expression of TBXT (T, Brachyury) in the primitive streak

Reaction 8: Expression of DLL3 in paraxial mesoderm
Reaction: DLL3 gene [nucleoplasm] → DLL3 [endosome membrane]
Delta-like 3 (DLL3) is a divergent Delta-like gene that encodes an inhibitory ligand of NOTCH. DLL3 is expressed in the primitive streak and the entire mesoderm, then becomes restricted to the paraxial mesoderm at the late primitive streak stage.(inferred from the mouse homolog). A mutation in DLL3 can disrupt somitogenesis and cause severe rib and vertebral deformities (inferred from the mouse pudgy mutant).
Followed by: step 9

Reaction 9: DLL3 binds NOTCH1
Reaction: NOTCH1 + DLL3 → DLL3:NOTCH1
Takes place in: endosome membrane
DLL3 interacts with NOTCH1 when the two proteins are expressed in the same cell (inferred from mouse homologs). The interaction occurs in endosomes and targets NOTCH1 for degradation in lysosomes before NOTCH1 can be presented at the cell surface, resulting in an inhibition of signaling by NOTCH1 (inferred from mouse homologs).
Where:
  DLL3:NOTCH1 = complex of NOTCH1, DLL3

Reaction 10: NOG binds BMP4
Reaction: BMP4 + NOG → BMP4:NOG
Takes place in: extracellular region
NOGGIN (NOG) binds BMP4 in the extracellular region (inferred from Xenopus homologs in Zimmerman et al. 1996) and suppresses BMP4 signaling (inferred from mouse homologs). The decreased BMP signaling results in specification of paraxial mesoderm rather than lateral plate mesoderm.
Where:
  BMP4:NOG = complex of BMP4, NOG
References, PMID: 8752214
Follows, from another pathway: Expression of BMP4 in lateral plate mesoderm

Genes (sub-pathways included) (59): ADRM1, BMP4, CREBBP, CTNNB1, DLL1, DLL3, EP300, EPHA4, FGFR1, HES7, KAT2A, KAT2B, LEF1, LFNG, MAML1, MAML2, MAML3, MAMLD1, MESP2, MSGN1, NOG, NOTCH1, PSMA1, PSMA2, PSMA3, PSMA4, PSMA5, PSMA6, PSMA7, PSMB1, PSMB2, PSMB3, PSMB4, PSMB5, PSMB6, PSMB7, PSMC1, PSMC2, PSMC3, PSMC4, PSMC5, PSMC6, PSMD1, PSMD11, PSMD12, PSMD13, PSMD14, PSMD2, PSMD3, PSMD6, PSMD7, PSMD8, RBPJ, RIPPLY2, SEM1, SNW1, TBX6, TBXT, WNT3A

Pathway: Formation of paraxial mesoderm
Reactome R-HSA-9793380; GO: paraxial mesoderm formation (GO:0048341)

Part of: Gastrulation
Contains the pathways:
- Somitogenesis

Skeletal tissues originate from paraxial mesoderm, lateral plate mesoderm, and neural crest. Paraxial mesoderm is produced by invagination of cells through the primitive streak and is the precursor of somites, which are spheres of mesenchyme bounded by epithelium that bud at fixed intervals from the anterior paraxial mesoderm in a process termed somitogenesis (reviewed in Tam and Trainor 1994, Pourquie 2003). Somites give rise to the axial skeleton and skeletal muscles.
Paraxial mesoderm becomes specified at a lower level of BMP signaling (Xi et al. 2017) that results from the interaction of BMP4, produced by the lateral plate mesoderm, with NOGGIN (NOG), a negative regulator of BMP signaling produced by the notochord (reviewed in Tani et al. 2020). WNT signaling by WNT3A that activates beta‑catenin (CTNNB1), FGF signaling that acts though FGFR1, and TBXT activate expression of TBX6 and Mesogenin 1 (MSGN1). MSGN1 binds and activates SNAI1 to promote epithelial-mesenchymal transitions (EMT). TBX6 activates MSGN1, and MSGN1 activates TBX6, to establish a positive feedback loop that ensures commitment to the paraxial mesoderm lineage. TBX6 and MSGN1 act with WNT signaling to activate expression of MSGN1, and the NOTCH ligand Delta‑like 1 (DLL1), which enhances NOTCH signaling. MSGN1 binds and activates expression of DLL1, DLL3, NOTCH1, and NOTCH2, and binds to Clock enhancers that regulate periodic expression of LFNG during somitogenesis in the anterior paraxial mesoderm. The counterbalancing DLL3 protein inhibits NOTCH signaling by binding NOTCH1 in endosomes and targeting NOTCH1 for lysosomal degradation.
TBX6 alone is capable of reprogramming pluripotent stem cells to paraxial mesoderm (Sadahiro et al. 2018) and acts in a regulatory loop with MESP2 to create the boundaries of nascent somites (Oginuma et al. 2011): TBX6 activates expression of MESP2 which then represses TBX6 by targeting TBX6 for degradation, leaving MESP2 alone at the segmental boundary.
References, PMID: 8074321, 30100166, 28178531, 14756335, 32788657, 18579680